Disease: Infantile-onset multisystem neurologic, endocrine, and pancreatic disease
KEGG disease H02391
Category: Congenital malformation

Infantile-onset multisystem neurologic, endocrine, and pancreatic disease (IMNEPD) is a novel intellectual disability phenotype caused by homozygous mutations in PTRH2. IMNEPD is characterized by intellectual disability, microcephaly, progressive ataxia, sensorineural deafness, peripheral neuropathy, exocrine pancreas insufficiency, and hypothyroidism. PTRH2 encodes a primarily mitochondrial protein involved in integrin-mediated cell survival and apoptosis signaling.

[Genes]
  (IMNEPD1) PTRH2 (peptidyl-tRNA hydrolase 2)
  (IMNEPD2) YARS1 (tyrosyl-tRNA synthetase 1)

[Classification]
  Human diseases in ICD-11 classification > 20 Developmental anomalies > Multiple developmental anomalies or syndromes > LD2F  Syndromes with multiple structural anomalies, without predominant body system involvement

[Cross-references]
  ICD-11: LD2F.1Y
  OMIM: 616263 619418

[References]
  Sharkia R et al. Homozygous mutation in PTRH2 gene causes progressive sensorineural deafness and peripheral neuropathy. Am J Med Genet A 173:1051-1055 (2017) doi:10.1002/ajmg.a.38140
  Hu H et al. Mutations in PTRH2 cause novel infantile-onset multisystem disease with intellectual disability, microcephaly, progressive ataxia, and muscle weakness. Ann Clin Transl Neurol 1:1024-35 (2014) PMID:25574476 [IMNEPD1]
  Nowaczyk MJ et al. A novel multisystem disease associated with recessive mutations in the tyrosyl-tRNA synthetase (YARS) gene. Am J Med Genet A 173:126-134 (2017) PMID:27633801 [IMNEPD2]
